MNXR155318: Coenzyme A disulfide reductase

Reaction: Coenzyme A disulfide (MNXM1092723) = 2 CoA (MNXM727276)
Not balanced or not checked.

The same reaction in each source database:
- BiGG COADSR (Coenzyme A disulfide reductase): Coenzyme A disulfide = 2 Coenzyme A
